tris(1,3-dichloro-2-propyl)phosphate
Chrysemys picta, Comparative Toxicogenomics Database, MeSH C016805

Interactions in context:
- tris(1,3-dichloro-2-propyl)phosphate inhibits the reaction [[6-fluorotestosterone co-treated with Norgestrel] binds to and results in increased activity of AR protein] (PMID 33049310)
- tris(1,3-dichloro-2-propyl)phosphate binds to and results in increased activity of ESR1 protein (PMID 33049310)
